ethyl 4-nitrophenyl methylphosphonate
Mus musculus, Comparative Toxicogenomics Database, MeSH C042896

Ethyl 4-nitrophenyl methylphosphonate results in decreased activity of protein:
- Ache (PMID 26965078)
